Cntnap2 (MGI:MGI:1914047)
Organism: Mus musculus
Type: Gene Ontology causal activity model

Annotated activities:
- Cntnap2 acts causally upstream of or within protein localization to juxtaparanode region of axon (occurs in sciatic nerve; occurs in neuron; primary input Dlg2) [mutant phenotype: PMID 19109503]
- Cntnap2 acts causally upstream of or within protein localization to juxtaparanode region of axon (occurs in sciatic nerve; occurs in neuron; primary input Dlg4) [mutant phenotype: PMID 19109503]
- Cntnap2 acts causally upstream of or within neuron projection development (occurs in neuron; occurs in cerebellum) [genetic interaction: PMID 19458237]
- Cntnap2 acts causally upstream of or within neuron projection development (occurs in neuron; occurs in dorsal root ganglion) [genetic interaction: PMID 19458237]
- Cntnap2 has protein binding; input Cntn2; occurs in neuron [physical interaction: PMID 20962216]
Other statements:
- Cntnap2 (located in juxtaparanode region of axon (part of CNS neuron (sensu Vertebrata); part of main olfactory bulb)) [direct assay: PMID 18760366]
- Cntnap2 (located in juxtaparanode region of axon (part of cerebellum; part of CNS neuron (sensu Vertebrata))) [direct assay: PMID 18760366]
- Cntnap2 (located in juxtaparanode region of axon (part of hippocampus; part of CNS neuron (sensu Vertebrata))) [direct assay: PMID 18760366]
- Cntnap2 (located in juxtaparanode region of axon (part of retrohippocampal cortex; part of CNS neuron (sensu Vertebrata))) [direct assay: PMID 18760366]